beta-mannosidase
EC 3.2.1.25
Class: Hydrolases > Glycosylases > Glycosidases, i.e. enzymes that hydrolyse O- and S-glycosyl compounds
Systematic name: beta-D-mannoside mannohydrolase
Also called: mannanase; mannase; beta-D-mannosidase; beta-mannoside mannohydrolase; exo-beta-D-mannanase

Reaction
  Hydrolysis of terminal, non-reducing beta-D-mannose residues in beta-D-mannosides

Reactions in KEGG
  1,4-beta-D-Mannan + (n-1) H2O <=> n D-Mannose (R01332)
  G10532(n+1) + H2O <=> D-Mannose + G10532(n) (R06207)
  beta-D-Mannoside + H2O <=> ROH + D-Mannose (R08613)
  1,4-beta-D-Mannooligosaccharide + H2O <=> D-Mannose + 1,4-beta-D-Mannooligosaccharide (R08614)

Pathways
  Other glycan degradation (map00511)

Orthologs
  beta-mannosidase (MANBA, manB, K01192): human MANBA

History
  EC 3.2.1.25 created 1961

References
  Adams M et al. Some enzymes present in highly purified invertase preparations; a contribution to the study of fructofuranosidases, galactosidases, glucosidases and mannosidases. J Am Chem Soc 65:1369-1380 (1943)
  Bartholomew BA and Perry AL. The properties of synovial fluid beta-mannosidase activity. Biochim Biophys Acta 315:123-7 (1973) PMID:4743897
  Deuel H et al. Uber den enzymatischen Abbau von Carubin, dem Galaktomannan aus Ceratonia siliqua L. Helv Chim Acta 33:942-946 (1950)
  HYLIN JW and SAWAI K. THE ENZYMATIC HYDROLYSIS OF LEUCAENA GLAUCA GALACTOMANNAN. ISOLATION OF CRYSTALLINE GALACTOMANNAN DEPOLYMERASE. J Biol Chem 239:990-2 (1964) PMID:14165949
